Rpl29 (MGI:MGI:99687)
GO-CAM causal activity model. Organism: Mus musculus.

Annotated activities:
- Rpl29 has heparin binding [direct assay: PMID 9737974]
- Rpl29 acts causally upstream of or within multicellular organism growth [mutant phenotype: PMID 17195189]
- Rpl29 acts causally upstream of or within cell population proliferation (acts on population of fibroblast) [mutant phenotype: PMID 17195189]
- Rpl29 acts causally upstream of or within translation [mutant phenotype: PMID 17195189]
- Rpl29 acts causally upstream of or within cell-substrate adhesion (occurs in embryo) [direct assay: PMID 11259264]
Other statements:
- Rpl29 (located in cytosolic ribosome) [direct assay: PMID 17195189]
- Rpl29 (located in membrane) [direct assay: PMID 9737974]
- Rpl29 (located in ribosome) [direct assay: PMID 17195189]